Pathway figure: Downstream effectors of Ras pathway including Ral pathway and their biological roles
Paper: Ral signaling pathway in health and cancer. Adel Rezaei Moghadam, et al. Cancer Med. 2017 Dec;6(12):2998-3013. PMC5727330, F1
Possible Homo sapiens genes, matched automatically to the figure's text: RIN1, RALGDS, CDC42, RHO

Caption: Downstream effectors of Ras pathway including Ral pathway and their biological roles. A series of downstream effectors of Ras exert a myriad of biological effects which in case of overactivation can contribute to progression toward neoplasia. Ral pathway is activated by RalGDS a member of RalGEF family. Although RalGDS shares sequence homology with Ras‐GEFs, it does not show any affinity for Ras. Activation of PLD by Ral results in generation of a series of second messengers such as phosphatidic acid, lysophosphatidic acid, and diacylglycerol. Ral also activates Cdc42 in a cross‐talk with the PI3K pathway.
